Reaction class: C1c-C5a:C8y+*-*+C6a:C1c+O1a-C1c+O5a
KEGG reaction class RC02949 (atom-type changes at the reaction centre, the different atoms and the matched atoms)

## Substrate-product pairs
  3-Methyl-2-oxobutanoic acid / 2-Methyl-1-hydroxypropyl-ThPP
  (S)-3-Methyl-2-oxopentanoic acid / 2-Methyl-1-hydroxybutyl-ThPP

## Reactions
  3-Methyl-2-oxobutanoic acid + Thiamin diphosphate <=> 2-Methyl-1-hydroxypropyl-ThPP + CO2 (R07599)
  (S)-3-Methyl-2-oxopentanoic acid + Thiamin diphosphate <=> 2-Methyl-1-hydroxybutyl-ThPP + CO2 (R07603)

## Pathways
  Valine, leucine and isoleucine degradation (rn00280)

## Orthologs
  2-oxoisovalerate dehydrogenase E1 component subunit alpha [EC:1.2.4.4] (K00166)
  2-oxoisovalerate dehydrogenase E1 component subunit beta [EC:1.2.4.4] (K00167)
  2-oxoisovalerate dehydrogenase E1 component [EC:1.2.4.4] (K11381)
